Protein complexes predicted from mass spectrometry experiments, hu.MAP 3.0, confidence level 1 of 6 (1 is the highest)
Organism: Homo sapiens

Complex 00720.1: DLG2, DLG3
Complex 00721.1: KIF20A, MAD1L1
Complex 00722.1: DCDC2B, ZBBX, FAT3
Complex 00723.1: APBB3, APLP1, RHOBTB2
Complex 00724.1: HIRA, PAN2, PAN3, UBN2, CDAN1, IPO4, UBN1, ASF1B, ASF1A, CDIN1, CABIN1
Complex 00725.1: UBE2E1, ROBO3
Complex 00726.1: PLS1, METTL6
Complex 00727.1: ADCY6, CSRP2, PKDCC, ZNF100, NEUROG2, SPHK2, NEUROG3
Complex 00728.1: KIF20A, MAP7D2, MAD1L1
Complex 00729.1: FAM184A, LRRC61, DNAJC27
Complex 00730.1: STK38, MOB2, MOB1A, STK38L
Complex 00731.1: PAX6, KCNC1, KCNC3, ATF6B, TNS1
Complex 00732.1: USP37, FZR1
Complex 00733.1: CCDC69, TOP3A, RMI2
Complex 00734.1: EPB41L2, EPB41L1
Complex 00735.1: ZNF136, EFEMP1, ZNF628, ZNF358
Complex 00736.1: CCNB2, CDK1, CCNB1, CCND2, CDKN1B, PKMYT1
Complex 00737.1: CHRNB4, TIGD6, C6orf89
Complex 00738.1: TOP3B, MITD1, TDRD3
Complex 00739.1: ZNF44, TRIB3, SMARCAD1
Complex 00740.1: RBMY1B, NT5C3B
Complex 00741.1: KLHDC10, GLMN, ZSWIM6
Complex 00742.1: PMCH, MIB2
Complex 00743.1: EFCAB14, GRAMD2A, GRAMD1C, GRAMD2B, EXD2
Complex 00744.1: TMEM154, FAABTP, TMEM175
Complex 00745.1: KIF12, CREBZF
Complex 00746.1: SMARCA1, BPTF, BACC1, HMGXB4
Complex 00747.1: AKR7A2, AKR7A3, AKR7L, UBP1
Complex 00748.1: MYC, MXI1, MAX, MXD1, MXD4, MNT, MXD3, DNAH6
Complex 00749.1: MANEA, MANEAL, OLFM1
Complex 00750.1: ZFPL1, PITPNM3
Complex 00751.1: ATIC, PPA1
Complex 00752.1: MDM4, CCNDBP1, PELI1
Complex 00753.1: FAM171A2, DERL3, PLXNA4, TNFSF18
Complex 00754.1: RABGGTB, INPP5A, RABGGTA, RAB7B, PPP1R16A
Complex 00755.1: ADSL, MYLK4
Complex 00756.1: OGT, TET2, THAP6, THAP11, HCFC1R1
Complex 00757.1: P23610, HTT, RAB30
Complex 00758.1: RERG, ARHGEF17, RASL12
Complex 00759.1: RAB11FIP4, TNIP2
